Pathway figure: Thermostable D-amino acid decarboxylases derived from Thermotoga maritima diaminopimelate decarboxylase
Paper: Thermostable D-amino acid decarboxylases derived from Thermotoga maritima diaminopimelate decarboxylase. Antonija Marjanovic, et al. Protein Eng Des Sel. 2021;34:gzab016. PMC8277567, F2

Caption: Decarboxylation reactions catalyzed by DAPDC. Diaminopimelic acid (DAP) is decarboxylated to L-lysine (1). Decarboxylation of 2-aminopimelic acid (2-APA) is of interest for engineering a biosynthetic pathway for 6-aminocaproic acid, an intermediate in nylon-6 production (2).
